Iqgap1: innate immunity interactions
Curated in InnateDB. Organism: Mus musculus.

- Eed physically associates with Iqgap1 (physical association). coimmunoprecipitation, stem cell, embryo, PMID 24457600
- Rela (p65) physically associates with the Iqgap1 enhancer (physical association). chromatin immunoprecipitation assay, macrophage, bone marrow, PMID 23932714